Nalorphine
Rattus norvegicus, Comparative Toxicogenomics Database, MeSH D009269

Effects on cell and tissue processes:
- Nalorphine inhibits the reaction [azidomorphine results in decreased chemical synaptic transmission], in Ganglia, Sympathetic (PMID 6122334)
- Nalorphine inhibits the reaction [Fentanyl results in decreased chemical synaptic transmission], in Ganglia, Sympathetic (PMID 6122334)
- Nalorphine inhibits the reaction [Methadone results in decreased chemical synaptic transmission], in Ganglia, Sympathetic (PMID 6122334)
- Nalorphine inhibits the reaction [Oxycodone results in decreased chemical synaptic transmission], in Ganglia, Sympathetic (PMID 6122334)
